MNXR101940: Nucleoside-diphosphate kinase (ATP:dADP)

Reaction: dATP (MNXM286) + ADP (MNXM40333) = ATP (MNXM3) + dADP (MNXM735047)
Mass and charge balanced.
EC numbers: 2.7.4.6 (nucleoside-diphosphate kinase)

The same reaction in each source database:
- BiGG NDPK8 (Nucleoside-diphosphate kinase (ATP:dADP)): ADP C10H12N5O10P2 + DATP C10H12N5O12P3 = ATP C10H12N5O13P3 + DADP C10H12N5O9P2
- BiGG NDPK8m (Nucleoside-diphosphate kinase, mitochondria): ADP C10H12N5O10P2 + DATP C10H12N5O12P3 = ATP C10H12N5O13P3 + DADP C10H12N5O9P2
- BiGG NDPK8n (Nucleoside-diphosphate kinase (ATP:dADP), nuclear): ADP C10H12N5O10P2 + DATP C10H12N5O12P3 = ATP C10H12N5O13P3 + DADP C10H12N5O9P2
- KEGG R01137 (ATP:dADP phosphotransferase): ATP + dADP <=> ADP + dATP
- MetaCyc DADPKIN-RXN: ATP + dADP => ADP + dATP
- Rhea 27674: dADP + ATP = dATP + ADP
- ModelSEED rxn00839 (ATP:dADP phosphotransferase; R01137; dADP phosphotransferase; dadp kinase; nucleoside-diphosphate kinase (ATP:dADP); nucleoside-diphosphatekinase-ATP-dADP): ATP + dADP = ADP + dATP
- ModelSEED rxn19384 (DADPKIN-RXN.n; ATP:dADP phosphotransferase; dADP phosphotransferase; dadp kinase; nucleoside-diphosphate kinase (ATP:dADP); nucleoside-diphosphatekinase-ATP-dADP): ATP + dADP = ADP + dATP
- ModelSEED rxn27777 (DADPKIN-RXN.d; ATP:dADP phosphotransferase; dADP phosphotransferase; dadp kinase; nucleoside-diphosphate kinase (ATP:dADP); nucleoside-diphosphatekinase-ATP-dADP): ATP + dADP = ADP + dATP
- ModelSEED rxn27778 (DADPKIN-RXN.m; ATP:dADP phosphotransferase; dADP phosphotransferase; dadp kinase; nucleoside-diphosphate kinase (ATP:dADP); nucleoside-diphosphatekinase-ATP-dADP): ATP + dADP = ADP + dATP
- ModelSEED rxn31847 (dADP phosphotransferase; ATP:dADP phosphotransferase; dadp kinase; nucleoside-diphosphate kinase (ATP:dADP); nucleoside-diphosphatekinase-ATP-dADP; rxn238_v): ATP + dADP = ADP + dATP
- VMH NDPK8: ATP + dADP => ADP + dATP
- VMH NDPK8m: ATP + dADP => ADP + dATP
- VMH NDPK8n: ATP + dADP => dATP + ADP
